Pathway: chorismate biosynthesis
Organism: Pyrobaculum islandicum (strain DSM 4184 / JCM 9189 / GEO3)

Class: Metabolic intermediate biosynthesis

Sub-pathway: chorismate from D-erythrose 4-phosphate and phosphoenolpyruvate
Step 2 of 7: 3-dehydroquinate synthase, gene aroB (Pisl_1774), UniProt A1RVE1, EC 4.2.3.4
  7-phospho-2-dehydro-3-deoxy-D-arabino-heptonate = 3-dehydroquinate + phosphate [RHEA:21968]
  Cofactors: Co(2+), Zn(2+), NAD(+)
  Location: Cytoplasm
  Evidence for the pathway: by sequence model
Step 4 of 7: Shikimate dehydrogenase (NADP(+)), gene aroE (Pisl_1764), UniProt A1RVD2, EC 1.1.1.25
  shikimate + NADP(+) = 3-dehydroshikimate + NADPH + H(+) [RHEA:17737]
  Evidence for the pathway: by sequence model
Step 7 of 7: Chorismate synthase, gene aroC (Pisl_1763), UniProt A1RVD1, EC 4.2.3.5
  5-O-(1-carboxyvinyl)-3-phosphoshikimate = chorismate + phosphate [RHEA:21020]
  Cofactors: FMNH2
  Function: Catalyzes the anti-1,4-elimination of the C-3 phosphate and the C-6 proR hydrogen from 5-enolpyruvylshikimate-3-phosphate (EPSP) to yield chorismate, which is the branch point compound that serves as the starting substrate for the three terminal pathways of aromatic amino acid biosynthesis. This reaction introduces a second double bond into the aromatic ring system.
  Evidence for the pathway: by sequence model
